# DNA polymerase delta, trimeric form

Organism: Homo sapiens
Source: CORUM
Cell line: A549 cells
Purification: chromatin immunoprecipitation assay
Reference: PMID 22801543

DNA Pol delta3 is the predominant form of polymerase delta holoenzyme at sites of UV damage as a result of p12 degradation (PMID:22801543).

Subunits (3):
- POLD2 (DNA polymerase delta 2, accessory subunit): DNA polymerase delta subunit 2
- POLD1 (DNA polymerase delta 1, catalytic subunit): DNA polymerase delta catalytic subunit
- POLD3 (DNA polymerase delta 3, accessory subunit): DNA polymerase delta subunit 3

Synonyms: DNA Pol delta3
Functions: DNA binding; DNA-directed DNA polymerase activity; DNA repair; DNA damage response; DNA polymerase activity; delta DNA polymerase complex
Drugs: Gemcitabine as well as cytarabine are inhibitors of DNA polymerase delta complex activity (PMID:10755321).
